# UDP-D-galacturonate:1,4-alpha-poly-D-galacturonate 4-alpha-D-galacturonosyltransferase
KEGG reaction R06072

## Equation
Pectic acid(n) + UDP-D-galacturonate <=> Pectic acid(n+1) + UDP

## Enzymes
polygalacturonate 4-alpha-galacturonosyltransferase (EC 2.4.1.43)

## Orthologs
alpha-1,4-galacturonosyltransferase (GAUT, K13648): Arabidopsis GAUT6, GAUT11, GAUT10, LGT5, GAUT7, GAUT2, GAUT9, QUA1, GAUT1, GAUT3, GAUT4

## Comment
Same as: R04343
